# Cardiolipin synthase (CRD1, YDL142C, UniProt Q07560); also called CLS (part 10 of 13)

Organism: Saccharomyces cerevisiae S288C

## Metabolites
CL(14:1(11Z)/15:0/15:1(11Z)/24:1(11Z)); CL(14:1(11Z)/15:0/15:1(11Z)/24:1(9Z)); CL(14:1(11Z)/15:0/15:1(11Z)/26:0); CL(14:1(11Z)/15:0/15:1(11Z)/26:1(11Z)); CL(14:1(11Z)/15:0/15:1(11Z)/26:1(9Z)); CL(14:1(11Z)/15:0/15:1(11Z)/28:0); CL(14:1(11Z)/15:0/15:1(11Z)/28:1(11Z)); CL(14:1(11Z)/15:0/15:1(11Z)/28:1(9Z)); CL(14:1(11Z)/15:0/15:1(9Z)/16:0); CL(14:1(11Z)/15:0/15:1(9Z)/16:1(11Z)); CL(14:1(11Z)/15:0/15:1(9Z)/16:1(9Z)); CL(14:1(11Z)/15:0/15:1(9Z)/18:0); CL(14:1(11Z)/15:0/15:1(9Z)/18:1(11Z)); CL(14:1(11Z)/15:0/15:1(9Z)/18:1(9Z)); CL(14:1(11Z)/15:0/15:1(9Z)/20:0); CL(14:1(11Z)/15:0/15:1(9Z)/20:1(11Z)); CL(14:1(11Z)/15:0/15:1(9Z)/20:1(13Z)); CL(14:1(11Z)/15:0/15:1(9Z)/22:0); CL(14:1(11Z)/15:0/15:1(9Z)/22:1(11Z)); CL(14:1(11Z)/15:0/15:1(9Z)/22:1(9Z)); CL(14:1(11Z)/15:0/15:1(9Z)/24:0); CL(14:1(11Z)/15:0/15:1(9Z)/24:1(11Z)); CL(14:1(11Z)/15:0/15:1(9Z)/24:1(9Z)); CL(14:1(11Z)/15:0/15:1(9Z)/26:0); CL(14:1(11Z)/15:0/15:1(9Z)/26:1(11Z)); CL(14:1(11Z)/15:0/15:1(9Z)/26:1(9Z)); CL(14:1(11Z)/15:0/15:1(9Z)/28:0); CL(14:1(11Z)/15:0/15:1(9Z)/28:1(11Z)); CL(14:1(11Z)/15:0/15:1(9Z)/28:1(9Z)); CL(14:1(11Z)/15:0/16:0/23:1(11Z)); CL(14:1(11Z)/15:0/16:0/23:1(9Z)); CL(14:1(11Z)/15:0/16:0/25:0); CL(14:1(11Z)/15:0/16:0/25:1(11Z)); CL(14:1(11Z)/15:0/16:0/25:1(9Z)); CL(14:1(11Z)/15:0/16:0/27:0); CL(14:1(11Z)/15:0/16:0/27:1(11Z)); CL(14:1(11Z)/15:0/16:0/27:1(9Z)); CL(14:1(11Z)/15:0/16:1(11Z)/23:1(11Z)); CL(14:1(11Z)/15:0/16:1(11Z)/23:1(9Z)); CL(14:1(11Z)/15:0/16:1(11Z)/25:0); CL(14:1(11Z)/15:0/16:1(11Z)/25:1(11Z)); CL(14:1(11Z)/15:0/16:1(11Z)/25:1(9Z)); CL(14:1(11Z)/15:0/16:1(11Z)/27:0); CL(14:1(11Z)/15:0/16:1(11Z)/27:1(11Z)); CL(14:1(11Z)/15:0/16:1(11Z)/27:1(9Z)); CL(14:1(11Z)/15:0/16:1(9Z)/23:1(11Z)); CL(14:1(11Z)/15:0/16:1(9Z)/23:1(9Z)); CL(14:1(11Z)/15:0/16:1(9Z)/25:0); CL(14:1(11Z)/15:0/16:1(9Z)/25:1(11Z)); CL(14:1(11Z)/15:0/16:1(9Z)/25:1(9Z)); CL(14:1(11Z)/15:0/16:1(9Z)/27:0); CL(14:1(11Z)/15:0/16:1(9Z)/27:1(11Z)); CL(14:1(11Z)/15:0/16:1(9Z)/27:1(9Z)); CL(14:1(11Z)/15:0/18:0/23:1(11Z)); CL(14:1(11Z)/15:0/18:0/23:1(9Z)); CL(14:1(11Z)/15:0/18:0/25:0); CL(14:1(11Z)/15:0/18:0/25:1(11Z)); CL(14:1(11Z)/15:0/18:0/25:1(9Z)); CL(14:1(11Z)/15:0/18:1(11Z)/23:1(11Z)); CL(14:1(11Z)/15:0/18:1(11Z)/23:1(9Z)); CL(14:1(11Z)/15:0/18:1(11Z)/25:0); CL(14:1(11Z)/15:0/18:1(11Z)/25:1(11Z)); CL(14:1(11Z)/15:0/18:1(11Z)/25:1(9Z)); CL(14:1(11Z)/15:0/18:1(9Z)/23:1(11Z)); CL(14:1(11Z)/15:0/18:1(9Z)/23:1(9Z)); CL(14:1(11Z)/15:0/18:1(9Z)/25:0); CL(14:1(11Z)/15:0/18:1(9Z)/25:1(11Z)); CL(14:1(11Z)/15:0/18:1(9Z)/25:1(9Z)); CL(14:1(11Z)/15:0/20:0/23:1(11Z)); CL(14:1(11Z)/15:0/20:0/23:1(9Z)); CL(14:1(11Z)/15:0/20:1(11Z)/23:1(11Z)); CL(14:1(11Z)/15:0/20:1(11Z)/23:1(9Z)); CL(14:1(11Z)/15:0/20:1(13Z)/23:1(11Z)); CL(14:1(11Z)/15:0/20:1(13Z)/23:1(9Z)); CL(14:1(11Z)/15:1(11Z)/15:1(11Z)/16:0); CL(14:1(11Z)/15:1(11Z)/15:1(11Z)/16:1(11Z)); CL(14:1(11Z)/15:1(11Z)/15:1(11Z)/16:1(9Z)); CL(14:1(11Z)/15:1(11Z)/15:1(11Z)/18:0); CL(14:1(11Z)/15:1(11Z)/15:1(11Z)/18:1(11Z)); CL(14:1(11Z)/15:1(11Z)/15:1(11Z)/18:1(9Z)); CL(14:1(11Z)/15:1(11Z)/15:1(11Z)/20:0); CL(14:1(11Z)/15:1(11Z)/15:1(11Z)/20:1(11Z)); CL(14:1(11Z)/15:1(11Z)/15:1(11Z)/20:1(13Z)); CL(14:1(11Z)/15:1(11Z)/15:1(11Z)/22:0); CL(14:1(11Z)/15:1(11Z)/15:1(11Z)/22:1(11Z)); CL(14:1(11Z)/15:1(11Z)/15:1(11Z)/22:1(9Z)); CL(14:1(11Z)/15:1(11Z)/15:1(11Z)/24:0); CL(14:1(11Z)/15:1(11Z)/15:1(11Z)/24:1(11Z)); CL(14:1(11Z)/15:1(11Z)/15:1(11Z)/24:1(9Z)); CL(14:1(11Z)/15:1(11Z)/15:1(11Z)/26:0); CL(14:1(11Z)/15:1(11Z)/15:1(11Z)/26:1(11Z)); CL(14:1(11Z)/15:1(11Z)/15:1(11Z)/26:1(9Z)); CL(14:1(11Z)/15:1(11Z)/15:1(11Z)/28:0); CL(14:1(11Z)/15:1(11Z)/15:1(11Z)/28:1(11Z)); CL(14:1(11Z)/15:1(11Z)/15:1(11Z)/28:1(9Z)); CL(14:1(11Z)/15:1(11Z)/15:1(9Z)/16:0); CL(14:1(11Z)/15:1(11Z)/15:1(9Z)/16:1(11Z)); CL(14:1(11Z)/15:1(11Z)/15:1(9Z)/16:1(9Z)); CL(14:1(11Z)/15:1(11Z)/15:1(9Z)/18:0); CL(14:1(11Z)/15:1(11Z)/15:1(9Z)/18:1(11Z)); CL(14:1(11Z)/15:1(11Z)/15:1(9Z)/18:1(9Z)); CL(14:1(11Z)/15:1(11Z)/15:1(9Z)/20:0); CL(14:1(11Z)/15:1(11Z)/15:1(9Z)/20:1(11Z)); CL(14:1(11Z)/15:1(11Z)/15:1(9Z)/20:1(13Z)); CL(14:1(11Z)/15:1(11Z)/15:1(9Z)/22:0); CL(14:1(11Z)/15:1(11Z)/15:1(9Z)/22:1(11Z)); CL(14:1(11Z)/15:1(11Z)/15:1(9Z)/22:1(9Z)); CL(14:1(11Z)/15:1(11Z)/15:1(9Z)/24:0); CL(14:1(11Z)/15:1(11Z)/15:1(9Z)/24:1(11Z)); CL(14:1(11Z)/15:1(11Z)/15:1(9Z)/24:1(9Z)); CL(14:1(11Z)/15:1(11Z)/15:1(9Z)/26:0); CL(14:1(11Z)/15:1(11Z)/15:1(9Z)/26:1(11Z)); CL(14:1(11Z)/15:1(11Z)/15:1(9Z)/26:1(9Z)); CL(14:1(11Z)/15:1(11Z)/15:1(9Z)/28:0); CL(14:1(11Z)/15:1(11Z)/15:1(9Z)/28:1(11Z)); CL(14:1(11Z)/15:1(11Z)/15:1(9Z)/28:1(9Z)); CL(14:1(11Z)/15:1(11Z)/16:0/23:1(11Z)); CL(14:1(11Z)/15:1(11Z)/16:0/23:1(9Z)); CL(14:1(11Z)/15:1(11Z)/16:0/25:0); CL(14:1(11Z)/15:1(11Z)/16:0/25:1(11Z)); CL(14:1(11Z)/15:1(11Z)/16:0/25:1(9Z)); CL(14:1(11Z)/15:1(11Z)/16:0/27:0); CL(14:1(11Z)/15:1(11Z)/16:0/27:1(11Z)); CL(14:1(11Z)/15:1(11Z)/16:0/27:1(9Z)); CL(14:1(11Z)/15:1(11Z)/16:1(11Z)/23:1(11Z)); CL(14:1(11Z)/15:1(11Z)/16:1(11Z)/23:1(9Z)); CL(14:1(11Z)/15:1(11Z)/16:1(11Z)/25:0); CL(14:1(11Z)/15:1(11Z)/16:1(11Z)/25:1(11Z)); CL(14:1(11Z)/15:1(11Z)/16:1(11Z)/25:1(9Z)); CL(14:1(11Z)/15:1(11Z)/16:1(11Z)/27:0); CL(14:1(11Z)/15:1(11Z)/16:1(11Z)/27:1(11Z)); CL(14:1(11Z)/15:1(11Z)/16:1(11Z)/27:1(9Z)); CL(14:1(11Z)/15:1(11Z)/16:1(9Z)/23:1(11Z)); CL(14:1(11Z)/15:1(11Z)/16:1(9Z)/23:1(9Z)); CL(14:1(11Z)/15:1(11Z)/16:1(9Z)/25:0); CL(14:1(11Z)/15:1(11Z)/16:1(9Z)/25:1(11Z)); CL(14:1(11Z)/15:1(11Z)/16:1(9Z)/25:1(9Z)); CL(14:1(11Z)/15:1(11Z)/16:1(9Z)/27:0); CL(14:1(11Z)/15:1(11Z)/16:1(9Z)/27:1(11Z)); CL(14:1(11Z)/15:1(11Z)/16:1(9Z)/27:1(9Z)); CL(14:1(11Z)/15:1(11Z)/18:0/23:1(11Z)); CL(14:1(11Z)/15:1(11Z)/18:0/23:1(9Z)); CL(14:1(11Z)/15:1(11Z)/18:0/25:0); CL(14:1(11Z)/15:1(11Z)/18:0/25:1(11Z)); CL(14:1(11Z)/15:1(11Z)/18:0/25:1(9Z)); CL(14:1(11Z)/15:1(11Z)/18:1(11Z)/23:1(11Z)); CL(14:1(11Z)/15:1(11Z)/18:1(11Z)/23:1(9Z)); CL(14:1(11Z)/15:1(11Z)/18:1(11Z)/25:0); CL(14:1(11Z)/15:1(11Z)/18:1(11Z)/25:1(11Z)); CL(14:1(11Z)/15:1(11Z)/18:1(11Z)/25:1(9Z)); CL(14:1(11Z)/15:1(11Z)/18:1(9Z)/23:1(11Z)); CL(14:1(11Z)/15:1(11Z)/18:1(9Z)/23:1(9Z)); CL(14:1(11Z)/15:1(11Z)/18:1(9Z)/25:0); CL(14:1(11Z)/15:1(11Z)/18:1(9Z)/25:1(11Z)); CL(14:1(11Z)/15:1(11Z)/18:1(9Z)/25:1(9Z)); CL(14:1(11Z)/15:1(11Z)/20:0/23:1(11Z)); CL(14:1(11Z)/15:1(11Z)/20:0/23:1(9Z)); CL(14:1(11Z)/15:1(11Z)/20:1(11Z)/23:1(11Z)); CL(14:1(11Z)/15:1(11Z)/20:1(11Z)/23:1(9Z)); CL(14:1(11Z)/15:1(11Z)/20:1(13Z)/23:1(11Z)); CL(14:1(11Z)/15:1(11Z)/20:1(13Z)/23:1(9Z)); CL(14:1(11Z)/15:1(9Z)/15:1(11Z)/16:0); CL(14:1(11Z)/15:1(9Z)/15:1(11Z)/16:1(11Z)); CL(14:1(11Z)/15:1(9Z)/15:1(11Z)/16:1(9Z)); CL(14:1(11Z)/15:1(9Z)/15:1(11Z)/18:0); CL(14:1(11Z)/15:1(9Z)/15:1(11Z)/18:1(11Z)); CL(14:1(11Z)/15:1(9Z)/15:1(11Z)/18:1(9Z)); CL(14:1(11Z)/15:1(9Z)/15:1(11Z)/20:0); CL(14:1(11Z)/15:1(9Z)/15:1(11Z)/20:1(11Z)); CL(14:1(11Z)/15:1(9Z)/15:1(11Z)/20:1(13Z)); CL(14:1(11Z)/15:1(9Z)/15:1(11Z)/22:0); CL(14:1(11Z)/15:1(9Z)/15:1(11Z)/22:1(11Z)); CL(14:1(11Z)/15:1(9Z)/15:1(11Z)/22:1(9Z)); CL(14:1(11Z)/15:1(9Z)/15:1(11Z)/24:0); CL(14:1(11Z)/15:1(9Z)/15:1(11Z)/24:1(11Z)); CL(14:1(11Z)/15:1(9Z)/15:1(11Z)/24:1(9Z)); CL(14:1(11Z)/15:1(9Z)/15:1(11Z)/26:0); CL(14:1(11Z)/15:1(9Z)/15:1(11Z)/26:1(11Z)); CL(14:1(11Z)/15:1(9Z)/15:1(11Z)/26:1(9Z)); CL(14:1(11Z)/15:1(9Z)/15:1(11Z)/28:0); CL(14:1(11Z)/15:1(9Z)/15:1(11Z)/28:1(11Z)); CL(14:1(11Z)/15:1(9Z)/15:1(11Z)/28:1(9Z)); CL(14:1(11Z)/15:1(9Z)/15:1(9Z)/16:0); CL(14:1(11Z)/15:1(9Z)/15:1(9Z)/16:1(11Z)); CL(14:1(11Z)/15:1(9Z)/15:1(9Z)/16:1(9Z)); CL(14:1(11Z)/15:1(9Z)/15:1(9Z)/18:0); CL(14:1(11Z)/15:1(9Z)/15:1(9Z)/18:1(11Z)); CL(14:1(11Z)/15:1(9Z)/15:1(9Z)/18:1(9Z)); CL(14:1(11Z)/15:1(9Z)/15:1(9Z)/20:0); CL(14:1(11Z)/15:1(9Z)/15:1(9Z)/20:1(11Z)); CL(14:1(11Z)/15:1(9Z)/15:1(9Z)/20:1(13Z)); CL(14:1(11Z)/15:1(9Z)/15:1(9Z)/22:0); CL(14:1(11Z)/15:1(9Z)/15:1(9Z)/22:1(11Z)); CL(14:1(11Z)/15:1(9Z)/15:1(9Z)/22:1(9Z)); CL(14:1(11Z)/15:1(9Z)/15:1(9Z)/24:0); CL(14:1(11Z)/15:1(9Z)/15:1(9Z)/24:1(11Z)); CL(14:1(11Z)/15:1(9Z)/15:1(9Z)/24:1(9Z)); CL(14:1(11Z)/15:1(9Z)/15:1(9Z)/26:0); CL(14:1(11Z)/15:1(9Z)/15:1(9Z)/26:1(11Z)); CL(14:1(11Z)/15:1(9Z)/15:1(9Z)/26:1(9Z)); CL(14:1(11Z)/15:1(9Z)/15:1(9Z)/28:0); CL(14:1(11Z)/15:1(9Z)/15:1(9Z)/28:1(11Z)); CL(14:1(11Z)/15:1(9Z)/15:1(9Z)/28:1(9Z)); CL(14:1(11Z)/15:1(9Z)/16:0/23:1(11Z)); CL(14:1(11Z)/15:1(9Z)/16:0/23:1(9Z)); CL(14:1(11Z)/15:1(9Z)/16:0/25:0); CL(14:1(11Z)/15:1(9Z)/16:0/25:1(11Z)); CL(14:1(11Z)/15:1(9Z)/16:0/25:1(9Z)); CL(14:1(11Z)/15:1(9Z)/16:0/27:0); CL(14:1(11Z)/15:1(9Z)/16:0/27:1(11Z)); CL(14:1(11Z)/15:1(9Z)/16:0/27:1(9Z)); CL(14:1(11Z)/15:1(9Z)/16:1(11Z)/23:1(11Z)); CL(14:1(11Z)/15:1(9Z)/16:1(11Z)/23:1(9Z)); CL(14:1(11Z)/15:1(9Z)/16:1(11Z)/25:0); CL(14:1(11Z)/15:1(9Z)/16:1(11Z)/25:1(11Z)); CL(14:1(11Z)/15:1(9Z)/16:1(11Z)/25:1(9Z)); CL(14:1(11Z)/15:1(9Z)/16:1(11Z)/27:0); CL(14:1(11Z)/15:1(9Z)/16:1(11Z)/27:1(11Z)); CL(14:1(11Z)/15:1(9Z)/16:1(11Z)/27:1(9Z)); CL(14:1(11Z)/15:1(9Z)/16:1(9Z)/23:1(11Z)); CL(14:1(11Z)/15:1(9Z)/16:1(9Z)/23:1(9Z)); CL(14:1(11Z)/15:1(9Z)/16:1(9Z)/25:0); CL(14:1(11Z)/15:1(9Z)/16:1(9Z)/25:1(11Z)); CL(14:1(11Z)/15:1(9Z)/16:1(9Z)/25:1(9Z)); CL(14:1(11Z)/15:1(9Z)/16:1(9Z)/27:0); CL(14:1(11Z)/15:1(9Z)/16:1(9Z)/27:1(11Z)); CL(14:1(11Z)/15:1(9Z)/16:1(9Z)/27:1(9Z)); CL(14:1(11Z)/15:1(9Z)/18:0/23:1(11Z)); CL(14:1(11Z)/15:1(9Z)/18:0/23:1(9Z)); CL(14:1(11Z)/15:1(9Z)/18:0/25:0); CL(14:1(11Z)/15:1(9Z)/18:0/25:1(11Z)); CL(14:1(11Z)/15:1(9Z)/18:0/25:1(9Z)); CL(14:1(11Z)/15:1(9Z)/18:1(11Z)/23:1(11Z)); CL(14:1(11Z)/15:1(9Z)/18:1(11Z)/23:1(9Z)); CL(14:1(11Z)/15:1(9Z)/18:1(11Z)/25:0); CL(14:1(11Z)/15:1(9Z)/18:1(11Z)/25:1(11Z)); CL(14:1(11Z)/15:1(9Z)/18:1(11Z)/25:1(9Z)); CL(14:1(11Z)/15:1(9Z)/18:1(9Z)/23:1(11Z)); CL(14:1(11Z)/15:1(9Z)/18:1(9Z)/23:1(9Z)); CL(14:1(11Z)/15:1(9Z)/18:1(9Z)/25:0); CL(14:1(11Z)/15:1(9Z)/18:1(9Z)/25:1(11Z)); CL(14:1(11Z)/15:1(9Z)/18:1(9Z)/25:1(9Z)); CL(14:1(11Z)/15:1(9Z)/20:0/23:1(11Z)); CL(14:1(11Z)/15:1(9Z)/20:0/23:1(9Z)); CL(14:1(11Z)/15:1(9Z)/20:1(11Z)/23:1(11Z)); CL(14:1(11Z)/15:1(9Z)/20:1(11Z)/23:1(9Z)); CL(14:1(11Z)/15:1(9Z)/20:1(13Z)/23:1(11Z)); CL(14:1(11Z)/15:1(9Z)/20:1(13Z)/23:1(9Z)); CL(14:1(11Z)/16:0/14:1(11Z)/16:0); CL(14:1(11Z)/16:0/14:1(9Z)/16:0); CL(14:1(11Z)/16:0/16:0/16:0); CL(14:1(11Z)/16:0/16:0/16:1(11Z)); CL(14:1(11Z)/16:0/16:0/16:1(9Z)); CL(14:1(11Z)/16:0/16:0/18:0); CL(14:1(11Z)/16:0/16:0/22:1(9Z)); CL(14:1(11Z)/16:0/16:0/24:0); CL(14:1(11Z)/16:0/16:0/24:1(11Z)); CL(14:1(11Z)/16:0/16:0/24:1(9Z)); CL(14:1(11Z)/16:0/16:0/26:0); CL(14:1(11Z)/16:0/16:0/26:1(11Z)); CL(14:1(11Z)/16:0/16:0/26:1(9Z)); CL(14:1(11Z)/16:0/16:1(11Z)/16:1(11Z)); CL(14:1(11Z)/16:0/16:1(11Z)/16:1(9Z)); CL(14:1(11Z)/16:0/16:1(11Z)/18:0); CL(14:1(11Z)/16:0/16:1(11Z)/18:1(11Z)); CL(14:1(11Z)/16:0/16:1(11Z)/18:1(9Z)); CL(14:1(11Z)/16:0/16:1(11Z)/20:0); CL(14:1(11Z)/16:0/16:1(11Z)/20:1(11Z)); CL(14:1(11Z)/16:0/16:1(11Z)/20:1(13Z)); CL(14:1(11Z)/16:0/16:1(11Z)/22:0); CL(14:1(11Z)/16:0/16:1(11Z)/22:1(11Z)); CL(14:1(11Z)/16:0/16:1(11Z)/22:1(9Z)); CL(14:1(11Z)/16:0/16:1(11Z)/24:0); CL(14:1(11Z)/16:0/16:1(11Z)/24:1(11Z)); CL(14:1(11Z)/16:0/16:1(11Z)/24:1(9Z)); CL(14:1(11Z)/16:0/16:1(11Z)/26:0); CL(14:1(11Z)/16:0/16:1(11Z)/26:1(11Z)); CL(14:1(11Z)/16:0/16:1(11Z)/26:1(9Z)); CL(14:1(11Z)/16:0/16:1(9Z)/16:1(11Z)); CL(14:1(11Z)/16:0/16:1(9Z)/16:1(9Z)); CL(14:1(11Z)/16:0/16:1(9Z)/18:0); CL(14:1(11Z)/16:0/16:1(9Z)/18:1(11Z)); CL(14:1(11Z)/16:0/16:1(9Z)/18:1(9Z)); CL(14:1(11Z)/16:0/16:1(9Z)/20:0); CL(14:1(11Z)/16:0/16:1(9Z)/20:1(11Z)); CL(14:1(11Z)/16:0/16:1(9Z)/20:1(13Z)); CL(14:1(11Z)/16:0/16:1(9Z)/22:0); CL(14:1(11Z)/16:0/16:1(9Z)/22:1(11Z)); CL(14:1(11Z)/16:0/16:1(9Z)/22:1(9Z)); CL(14:1(11Z)/16:0/16:1(9Z)/24:0); CL(14:1(11Z)/16:0/16:1(9Z)/24:1(11Z)); CL(14:1(11Z)/16:0/16:1(9Z)/24:1(9Z)); CL(14:1(11Z)/16:0/16:1(9Z)/26:0); CL(14:1(11Z)/16:0/16:1(9Z)/26:1(11Z)); CL(14:1(11Z)/16:0/16:1(9Z)/26:1(9Z)); CL(14:1(11Z)/16:0/18:0/18:0); CL(14:1(11Z)/16:0/18:0/18:1(11Z)); CL(14:1(11Z)/16:0/18:0/18:1(9Z)); CL(14:1(11Z)/16:0/18:0/20:0); CL(14:1(11Z)/16:0/18:0/20:1(11Z)); CL(14:1(11Z)/16:0/18:0/20:1(13Z)); CL(14:1(11Z)/16:0/18:0/22:0); CL(14:1(11Z)/16:0/18:0/22:1(11Z)); CL(14:1(11Z)/16:0/18:0/22:1(9Z)); CL(14:1(11Z)/16:0/18:0/24:0); CL(14:1(11Z)/16:0/18:0/24:1(11Z)); CL(14:1(11Z)/16:0/18:0/24:1(9Z)); CL(14:1(11Z)/16:0/18:1(11Z)/18:1(11Z)); CL(14:1(11Z)/16:0/18:1(11Z)/22:1(9Z)); CL(14:1(11Z)/16:0/18:1(11Z)/24:0); CL(14:1(11Z)/16:0/18:1(11Z)/24:1(11Z)); CL(14:1(11Z)/16:0/18:1(11Z)/24:1(9Z)); CL(14:1(11Z)/16:0/18:1(9Z)/18:1(11Z)); CL(14:1(11Z)/16:0/18:1(9Z)/18:1(9Z)); CL(14:1(11Z)/16:0/18:1(9Z)/20:0); CL(14:1(11Z)/16:0/18:1(9Z)/20:1(11Z)); CL(14:1(11Z)/16:0/18:1(9Z)/20:1(13Z)); CL(14:1(11Z)/16:0/18:1(9Z)/22:0); CL(14:1(11Z)/16:0/18:1(9Z)/22:1(11Z)); CL(14:1(11Z)/16:0/18:1(9Z)/22:1(9Z)); CL(14:1(11Z)/16:0/18:1(9Z)/24:0); CL(14:1(11Z)/16:0/18:1(9Z)/24:1(11Z)); CL(14:1(11Z)/16:0/18:1(9Z)/24:1(9Z)); CL(14:1(11Z)/16:0/20:0/20:0); CL(14:1(11Z)/16:0/20:0/20:1(11Z)); CL(14:1(11Z)/16:0/20:0/20:1(13Z)); CL(14:1(11Z)/16:0/20:0/22:0); CL(14:1(11Z)/16:0/20:0/22:1(11Z)); CL(14:1(11Z)/16:0/20:0/22:1(9Z)); CL(14:1(11Z)/16:0/20:1(11Z)/20:1(11Z)); CL(14:1(11Z)/16:0/20:1(11Z)/20:1(13Z)); CL(14:1(11Z)/16:0/20:1(11Z)/22:0); CL(14:1(11Z)/16:0/20:1(11Z)/22:1(11Z)); CL(14:1(11Z)/16:0/20:1(11Z)/22:1(9Z)); CL(14:1(11Z)/16:0/20:1(13Z)/20:1(11Z)); CL(14:1(11Z)/16:0/20:1(13Z)/20:1(13Z)); CL(14:1(11Z)/16:0/20:1(13Z)/22:0); CL(14:1(11Z)/16:0/20:1(13Z)/22:1(11Z)); CL(14:1(11Z)/16:0/20:1(13Z)/22:1(9Z)); CL(14:1(11Z)/16:1(11Z)/14:1(11Z)/16:1(11Z)); CL(14:1(11Z)/16:1(11Z)/14:1(11Z)/16:1(9Z)); CL(14:1(11Z)/16:1(11Z)/14:1(9Z)/16:1(11Z)); CL(14:1(11Z)/16:1(11Z)/14:1(9Z)/16:1(9Z)); CL(14:1(11Z)/16:1(11Z)/16:1(11Z)/16:1(11Z)); CL(14:1(11Z)/16:1(11Z)/16:1(11Z)/16:1(9Z)); CL(14:1(11Z)/16:1(11Z)/16:1(11Z)/18:0); CL(14:1(11Z)/16:1(11Z)/16:1(11Z)/18:1(11Z)); CL(14:1(11Z)/16:1(11Z)/16:1(11Z)/18:1(9Z)); CL(14:1(11Z)/16:1(11Z)/16:1(11Z)/20:0); CL(14:1(11Z)/16:1(11Z)/16:1(11Z)/20:1(11Z)); CL(14:1(11Z)/16:1(11Z)/16:1(11Z)/20:1(13Z)); CL(14:1(11Z)/16:1(11Z)/16:1(11Z)/22:0); CL(14:1(11Z)/16:1(11Z)/16:1(11Z)/22:1(11Z)); CL(14:1(11Z)/16:1(11Z)/16:1(11Z)/22:1(9Z)); CL(14:1(11Z)/16:1(11Z)/16:1(11Z)/24:0); CL(14:1(11Z)/16:1(11Z)/16:1(11Z)/24:1(11Z)); CL(14:1(11Z)/16:1(11Z)/16:1(11Z)/24:1(9Z)); CL(14:1(11Z)/16:1(11Z)/16:1(11Z)/26:0); CL(14:1(11Z)/16:1(11Z)/16:1(11Z)/26:1(11Z)); CL(14:1(11Z)/16:1(11Z)/16:1(11Z)/26:1(9Z)); CL(14:1(11Z)/16:1(11Z)/16:1(9Z)/16:1(11Z)); CL(14:1(11Z)/16:1(11Z)/16:1(9Z)/16:1(9Z)); CL(14:1(11Z)/16:1(11Z)/16:1(9Z)/18:0); CL(14:1(11Z)/16:1(11Z)/16:1(9Z)/18:1(11Z)); CL(14:1(11Z)/16:1(11Z)/16:1(9Z)/18:1(9Z)); CL(14:1(11Z)/16:1(11Z)/16:1(9Z)/20:0); CL(14:1(11Z)/16:1(11Z)/16:1(9Z)/20:1(11Z)); CL(14:1(11Z)/16:1(11Z)/16:1(9Z)/20:1(13Z)); CL(14:1(11Z)/16:1(11Z)/16:1(9Z)/22:0); CL(14:1(11Z)/16:1(11Z)/16:1(9Z)/22:1(11Z)); CL(14:1(11Z)/16:1(11Z)/16:1(9Z)/22:1(9Z)); CL(14:1(11Z)/16:1(11Z)/16:1(9Z)/24:0); CL(14:1(11Z)/16:1(11Z)/16:1(9Z)/24:1(11Z)); CL(14:1(11Z)/16:1(11Z)/16:1(9Z)/24:1(9Z)); CL(14:1(11Z)/16:1(11Z)/16:1(9Z)/26:0); CL(14:1(11Z)/16:1(11Z)/16:1(9Z)/26:1(11Z)); CL(14:1(11Z)/16:1(11Z)/16:1(9Z)/26:1(9Z)); CL(14:1(11Z)/16:1(11Z)/18:0/18:0); CL(14:1(11Z)/16:1(11Z)/18:0/18:1(11Z)); CL(14:1(11Z)/16:1(11Z)/18:0/18:1(9Z)); CL(14:1(11Z)/16:1(11Z)/18:0/20:0); CL(14:1(11Z)/16:1(11Z)/18:0/20:1(11Z)); CL(14:1(11Z)/16:1(11Z)/18:0/20:1(13Z)); CL(14:1(11Z)/16:1(11Z)/18:0/22:0); CL(14:1(11Z)/16:1(11Z)/18:0/22:1(11Z)); CL(14:1(11Z)/16:1(11Z)/18:0/22:1(9Z)); CL(14:1(11Z)/16:1(11Z)/18:0/24:0); CL(14:1(11Z)/16:1(11Z)/18:0/24:1(11Z)); CL(14:1(11Z)/16:1(11Z)/18:0/24:1(9Z)); CL(14:1(11Z)/16:1(11Z)/18:1(11Z)/18:1(11Z)); CL(14:1(11Z)/16:1(11Z)/18:1(11Z)/18:1(9Z)); CL(14:1(11Z)/16:1(11Z)/18:1(11Z)/20:0); CL(14:1(11Z)/16:1(11Z)/18:1(11Z)/20:1(11Z)); CL(14:1(11Z)/16:1(11Z)/18:1(11Z)/20:1(13Z)); CL(14:1(11Z)/16:1(11Z)/18:1(11Z)/22:0); CL(14:1(11Z)/16:1(11Z)/18:1(11Z)/22:1(11Z)); CL(14:1(11Z)/16:1(11Z)/18:1(11Z)/22:1(9Z)); CL(14:1(11Z)/16:1(11Z)/18:1(11Z)/24:0); CL(14:1(11Z)/16:1(11Z)/18:1(11Z)/24:1(11Z)); CL(14:1(11Z)/16:1(11Z)/18:1(11Z)/24:1(9Z)); CL(14:1(11Z)/16:1(11Z)/18:1(9Z)/18:1(11Z)); CL(14:1(11Z)/16:1(11Z)/18:1(9Z)/18:1(9Z)); CL(14:1(11Z)/16:1(11Z)/18:1(9Z)/20:0); CL(14:1(11Z)/16:1(11Z)/18:1(9Z)/20:1(11Z)); CL(14:1(11Z)/16:1(11Z)/18:1(9Z)/20:1(13Z)); CL(14:1(11Z)/16:1(11Z)/18:1(9Z)/22:0); CL(14:1(11Z)/16:1(11Z)/18:1(9Z)/22:1(11Z)); CL(14:1(11Z)/16:1(11Z)/18:1(9Z)/22:1(9Z)); CL(14:1(11Z)/16:1(11Z)/18:1(9Z)/24:0); CL(14:1(11Z)/16:1(11Z)/18:1(9Z)/24:1(11Z)); CL(14:1(11Z)/16:1(11Z)/18:1(9Z)/24:1(9Z)); CL(14:1(11Z)/16:1(11Z)/20:0/20:0); CL(14:1(11Z)/16:1(11Z)/20:0/20:1(11Z)); CL(14:1(11Z)/16:1(11Z)/20:0/20:1(13Z)); CL(14:1(11Z)/16:1(11Z)/20:0/22:0); CL(14:1(11Z)/16:1(11Z)/20:0/22:1(11Z)); CL(14:1(11Z)/16:1(11Z)/20:0/22:1(9Z)); CL(14:1(11Z)/16:1(11Z)/20:1(11Z)/20:1(11Z)); CL(14:1(11Z)/16:1(11Z)/20:1(11Z)/20:1(13Z)); CL(14:1(11Z)/16:1(11Z)/20:1(11Z)/22:0); CL(14:1(11Z)/16:1(11Z)/20:1(11Z)/22:1(11Z)); CL(14:1(11Z)/16:1(11Z)/20:1(11Z)/22:1(9Z)); CL(14:1(11Z)/16:1(11Z)/20:1(13Z)/20:1(11Z)); CL(14:1(11Z)/16:1(11Z)/20:1(13Z)/20:1(13Z)); CL(14:1(11Z)/16:1(11Z)/20:1(13Z)/22:0); CL(14:1(11Z)/16:1(11Z)/20:1(13Z)/22:1(11Z)); CL(14:1(11Z)/16:1(11Z)/20:1(13Z)/22:1(9Z)); CL(14:1(11Z)/16:1(9Z)/14:1(11Z)/16:1(11Z)); CL(14:1(11Z)/16:1(9Z)/14:1(11Z)/16:1(9Z)); CL(14:1(11Z)/16:1(9Z)/14:1(9Z)/16:1(11Z)); CL(14:1(11Z)/16:1(9Z)/14:1(9Z)/16:1(9Z)); CL(14:1(11Z)/16:1(9Z)/16:1(11Z)/16:1(11Z)); CL(14:1(11Z)/16:1(9Z)/16:1(11Z)/16:1(9Z)); CL(14:1(11Z)/16:1(9Z)/16:1(11Z)/18:0); CL(14:1(11Z)/16:1(9Z)/16:1(11Z)/18:1(11Z)); CL(14:1(11Z)/16:1(9Z)/16:1(11Z)/18:1(9Z)); CL(14:1(11Z)/16:1(9Z)/16:1(11Z)/20:0); CL(14:1(11Z)/16:1(9Z)/16:1(11Z)/20:1(11Z)); CL(14:1(11Z)/16:1(9Z)/16:1(11Z)/20:1(13Z)); CL(14:1(11Z)/16:1(9Z)/16:1(11Z)/22:0); CL(14:1(11Z)/16:1(9Z)/16:1(11Z)/22:1(11Z)); CL(14:1(11Z)/16:1(9Z)/16:1(11Z)/22:1(9Z)); CL(14:1(11Z)/16:1(9Z)/16:1(11Z)/24:0); CL(14:1(11Z)/16:1(9Z)/16:1(11Z)/24:1(11Z)); CL(14:1(11Z)/16:1(9Z)/16:1(11Z)/24:1(9Z)); CL(14:1(11Z)/16:1(9Z)/16:1(11Z)/26:0); CL(14:1(11Z)/16:1(9Z)/16:1(11Z)/26:1(11Z)); CL(14:1(11Z)/16:1(9Z)/16:1(11Z)/26:1(9Z)); CL(14:1(11Z)/16:1(9Z)/16:1(9Z)/16:1(11Z)); CL(14:1(11Z)/16:1(9Z)/16:1(9Z)/16:1(9Z)); CL(14:1(11Z)/16:1(9Z)/16:1(9Z)/18:0); CL(14:1(11Z)/16:1(9Z)/16:1(9Z)/18:1(11Z)); CL(14:1(11Z)/16:1(9Z)/16:1(9Z)/18:1(9Z)); CL(14:1(11Z)/16:1(9Z)/16:1(9Z)/20:0); CL(14:1(11Z)/16:1(9Z)/16:1(9Z)/20:1(11Z)); CL(14:1(11Z)/16:1(9Z)/16:1(9Z)/20:1(13Z)); CL(14:1(11Z)/16:1(9Z)/16:1(9Z)/22:0); CL(14:1(11Z)/16:1(9Z)/16:1(9Z)/22:1(11Z)); CL(14:1(11Z)/16:1(9Z)/16:1(9Z)/22:1(9Z)); CL(14:1(11Z)/16:1(9Z)/16:1(9Z)/24:0); CL(14:1(11Z)/16:1(9Z)/16:1(9Z)/24:1(11Z)); CL(14:1(11Z)/16:1(9Z)/16:1(9Z)/24:1(9Z)); CL(14:1(11Z)/16:1(9Z)/16:1(9Z)/26:0); CL(14:1(11Z)/16:1(9Z)/16:1(9Z)/26:1(11Z)); CL(14:1(11Z)/16:1(9Z)/16:1(9Z)/26:1(9Z)); CL(14:1(11Z)/16:1(9Z)/18:0/18:0); CL(14:1(11Z)/16:1(9Z)/18:0/18:1(11Z)); CL(14:1(11Z)/16:1(9Z)/18:0/18:1(9Z)); CL(14:1(11Z)/16:1(9Z)/18:0/20:0); CL(14:1(11Z)/16:1(9Z)/18:0/20:1(11Z)); CL(14:1(11Z)/16:1(9Z)/18:0/20:1(13Z)); CL(14:1(11Z)/16:1(9Z)/18:0/22:0); CL(14:1(11Z)/16:1(9Z)/18:0/22:1(11Z)); CL(14:1(11Z)/16:1(9Z)/18:0/22:1(9Z)); CL(14:1(11Z)/16:1(9Z)/18:0/24:0); CL(14:1(11Z)/16:1(9Z)/18:0/24:1(11Z)); CL(14:1(11Z)/16:1(9Z)/18:0/24:1(9Z)); CL(14:1(11Z)/16:1(9Z)/18:1(11Z)/18:1(11Z)); CL(14:1(11Z)/16:1(9Z)/18:1(11Z)/18:1(9Z)); CL(14:1(11Z)/16:1(9Z)/18:1(11Z)/20:0); CL(14:1(11Z)/16:1(9Z)/18:1(11Z)/20:1(11Z)); CL(14:1(11Z)/16:1(9Z)/18:1(11Z)/20:1(13Z)); CL(14:1(11Z)/16:1(9Z)/18:1(11Z)/22:0); CL(14:1(11Z)/16:1(9Z)/18:1(11Z)/22:1(11Z)); CL(14:1(11Z)/16:1(9Z)/18:1(11Z)/22:1(9Z)); CL(14:1(11Z)/16:1(9Z)/18:1(11Z)/24:0); CL(14:1(11Z)/16:1(9Z)/18:1(11Z)/24:1(11Z)); CL(14:1(11Z)/16:1(9Z)/18:1(11Z)/24:1(9Z)); CL(14:1(11Z)/16:1(9Z)/18:1(9Z)/18:1(11Z)); CL(14:1(11Z)/16:1(9Z)/18:1(9Z)/18:1(9Z)); CL(14:1(11Z)/16:1(9Z)/18:1(9Z)/20:0); CL(14:1(11Z)/16:1(9Z)/18:1(9Z)/20:1(11Z)); CL(14:1(11Z)/16:1(9Z)/18:1(9Z)/20:1(13Z)); CL(14:1(11Z)/16:1(9Z)/18:1(9Z)/22:0); CL(14:1(11Z)/16:1(9Z)/18:1(9Z)/22:1(11Z)); CL(14:1(11Z)/16:1(9Z)/18:1(9Z)/22:1(9Z)); CL(14:1(11Z)/16:1(9Z)/18:1(9Z)/24:0); CL(14:1(11Z)/16:1(9Z)/18:1(9Z)/24:1(11Z)); CL(14:1(11Z)/16:1(9Z)/18:1(9Z)/24:1(9Z)); CL(14:1(11Z)/16:1(9Z)/20:0/20:0); CL(14:1(11Z)/16:1(9Z)/20:0/20:1(11Z)); CL(14:1(11Z)/16:1(9Z)/20:0/20:1(13Z)); CL(14:1(11Z)/16:1(9Z)/20:0/22:0); CL(14:1(11Z)/16:1(9Z)/20:0/22:1(11Z)); CL(14:1(11Z)/16:1(9Z)/20:0/22:1(9Z)); CL(14:1(11Z)/16:1(9Z)/20:1(11Z)/20:1(11Z)); CL(14:1(11Z)/16:1(9Z)/20:1(11Z)/20:1(13Z)); CL(14:1(11Z)/16:1(9Z)/20:1(11Z)/22:0); CL(14:1(11Z)/16:1(9Z)/20:1(11Z)/22:1(11Z)); CL(14:1(11Z)/16:1(9Z)/20:1(11Z)/22:1(9Z)); CL(14:1(11Z)/16:1(9Z)/20:1(13Z)/20:1(11Z)); CL(14:1(11Z)/16:1(9Z)/20:1(13Z)/20:1(13Z)); CL(14:1(11Z)/16:1(9Z)/20:1(13Z)/22:0); CL(14:1(11Z)/16:1(9Z)/20:1(13Z)/22:1(11Z)); CL(14:1(11Z)/16:1(9Z)/20:1(13Z)/22:1(9Z)); CL(14:1(11Z)/18:0/14:1(11Z)/18:0); CL(14:1(11Z)/18:0/14:1(9Z)/18:0); CL(14:1(11Z)/18:0/18:0/18:0); CL(14:1(11Z)/18:0/18:0/18:1(11Z)); CL(14:1(11Z)/18:0/18:0/18:1(9Z)); CL(14:1(11Z)/18:0/18:0/20:0); CL(14:1(11Z)/18:0/18:0/20:1(11Z)); CL(14:1(11Z)/18:0/18:0/20:1(13Z)); CL(14:1(11Z)/18:0/18:0/22:0); CL(14:1(11Z)/18:0/18:0/22:1(11Z)); CL(14:1(11Z)/18:0/18:0/22:1(9Z)); CL(14:1(11Z)/18:0/18:1(11Z)/18:1(11Z)); CL(14:1(11Z)/18:0/18:1(11Z)/18:1(9Z)); CL(14:1(11Z)/18:0/18:1(11Z)/20:0); CL(14:1(11Z)/18:0/18:1(11Z)/20:1(11Z)); CL(14:1(11Z)/18:0/18:1(11Z)/20:1(13Z)); CL(14:1(11Z)/18:0/18:1(11Z)/22:0); CL(14:1(11Z)/18:0/18:1(11Z)/22:1(11Z)); CL(14:1(11Z)/18:0/18:1(11Z)/22:1(9Z)); CL(14:1(11Z)/18:0/18:1(9Z)/18:1(11Z)); CL(14:1(11Z)/18:0/18:1(9Z)/18:1(9Z)); CL(14:1(11Z)/18:0/18:1(9Z)/20:0); CL(14:1(11Z)/18:0/18:1(9Z)/20:1(11Z)); CL(14:1(11Z)/18:0/18:1(9Z)/20:1(13Z)); CL(14:1(11Z)/18:0/18:1(9Z)/22:0); CL(14:1(11Z)/18:0/18:1(9Z)/22:1(11Z)); CL(14:1(11Z)/18:0/18:1(9Z)/22:1(9Z)); CL(14:1(11Z)/18:0/20:0/20:0); CL(14:1(11Z)/18:0/20:0/20:1(11Z)); CL(14:1(11Z)/18:0/20:0/20:1(13Z)); CL(14:1(11Z)/18:0/20:1(11Z)/20:1(11Z)); CL(14:1(11Z)/18:0/20:1(11Z)/20:1(13Z)); CL(14:1(11Z)/18:0/20:1(13Z)/20:1(11Z)); CL(14:1(11Z)/18:0/20:1(13Z)/20:1(13Z)); CL(14:1(11Z)/18:1(11Z)/14:1(11Z)/18:1(11Z)); CL(14:1(11Z)/18:1(11Z)/14:1(11Z)/18:1(9Z)); CL(14:1(11Z)/18:1(11Z)/14:1(9Z)/18:1(11Z)); CL(14:1(11Z)/18:1(11Z)/14:1(9Z)/18:1(9Z)); CL(14:1(11Z)/18:1(11Z)/18:1(11Z)/18:1(11Z)); CL(14:1(11Z)/18:1(11Z)/18:1(11Z)/18:1(9Z)); CL(14:1(11Z)/18:1(11Z)/18:1(11Z)/20:0); CL(14:1(11Z)/18:1(11Z)/18:1(11Z)/20:1(11Z)); CL(14:1(11Z)/18:1(11Z)/18:1(11Z)/20:1(13Z)); CL(14:1(11Z)/18:1(11Z)/18:1(11Z)/22:0); CL(14:1(11Z)/18:1(11Z)/18:1(11Z)/22:1(11Z)); CL(14:1(11Z)/18:1(11Z)/18:1(11Z)/22:1(9Z)); CL(14:1(11Z)/18:1(11Z)/18:1(9Z)/18:1(11Z)); CL(14:1(11Z)/18:1(11Z)/18:1(9Z)/18:1(9Z)); CL(14:1(11Z)/18:1(11Z)/18:1(9Z)/20:0); CL(14:1(11Z)/18:1(11Z)/18:1(9Z)/20:1(11Z)); CL(14:1(11Z)/18:1(11Z)/18:1(9Z)/20:1(13Z)); CL(14:1(11Z)/18:1(11Z)/18:1(9Z)/22:0); CL(14:1(11Z)/18:1(11Z)/18:1(9Z)/22:1(11Z)); CL(14:1(11Z)/18:1(11Z)/18:1(9Z)/22:1(9Z)); CL(14:1(11Z)/18:1(11Z)/20:0/20:0); CL(14:1(11Z)/18:1(11Z)/20:0/20:1(11Z)); CL(14:1(11Z)/18:1(11Z)/20:0/20:1(13Z)); CL(14:1(11Z)/18:1(11Z)/20:1(11Z)/20:1(11Z)); CL(14:1(11Z)/18:1(11Z)/20:1(11Z)/20:1(13Z)); CL(14:1(11Z)/18:1(11Z)/20:1(13Z)/20:1(11Z)); CL(14:1(11Z)/18:1(11Z)/20:1(13Z)/20:1(13Z)); CL(14:1(11Z)/18:1(9Z)/14:1(11Z)/18:1(11Z)); CL(14:1(11Z)/18:1(9Z)/14:1(11Z)/18:1(9Z)); CL(14:1(11Z)/18:1(9Z)/14:1(9Z)/18:1(11Z)); CL(14:1(11Z)/18:1(9Z)/14:1(9Z)/18:1(9Z)); CL(14:1(11Z)/18:1(9Z)/18:1(11Z)/18:1(11Z)); CL(14:1(11Z)/18:1(9Z)/18:1(11Z)/18:1(9Z)); CL(14:1(11Z)/18:1(9Z)/18:1(11Z)/20:0); CL(14:1(11Z)/18:1(9Z)/18:1(11Z)/20:1(11Z)); CL(14:1(11Z)/18:1(9Z)/18:1(11Z)/20:1(13Z)); CL(14:1(11Z)/18:1(9Z)/18:1(11Z)/22:0); CL(14:1(11Z)/18:1(9Z)/18:1(11Z)/22:1(11Z)); CL(14:1(11Z)/18:1(9Z)/18:1(11Z)/22:1(9Z)); CL(14:1(11Z)/18:1(9Z)/18:1(9Z)/18:1(11Z)); CL(14:1(11Z)/18:1(9Z)/18:1(9Z)/18:1(9Z)); CL(14:1(11Z)/18:1(9Z)/18:1(9Z)/20:0); CL(14:1(11Z)/18:1(9Z)/18:1(9Z)/20:1(11Z)); CL(14:1(11Z)/18:1(9Z)/18:1(9Z)/20:1(13Z)); CL(14:1(11Z)/18:1(9Z)/18:1(9Z)/22:0); CL(14:1(11Z)/18:1(9Z)/18:1(9Z)/22:1(11Z)); CL(14:1(11Z)/18:1(9Z)/18:1(9Z)/22:1(9Z)); CL(14:1(11Z)/18:1(9Z)/20:0/20:0); CL(14:1(11Z)/18:1(9Z)/20:0/20:1(11Z)); CL(14:1(11Z)/18:1(9Z)/20:0/20:1(13Z)); CL(14:1(11Z)/18:1(9Z)/20:1(11Z)/20:1(11Z))